RHEA:60284: N(6)-methyl-L-lysyl(9)-[histone H3] + S-adenosyl-L-methionine = N(6),N(6)-dimethyl-L-lysyl(9)-[histone H3] + S-adenosyl-L-homocysteine + H(+)

Left side:
- N(6)-methyl-L-lysyl(9)-[histone H3]: GENERIC:15542; reactive part N(6)-methyl-L-lysine residue (CHEBI:61929, position 9)
- S-adenosyl-L-methionine [S-adenosyl-L-methionine zwitterion]: CHEBI:59789; formula C15H23N6O5S, charge 1; SMILES C[S+](CC[C@H]([NH3+])C(=O)[O-])C[C@H]1O[C@@H](n2cnc3c(N)ncnc32)[C@H](O)[C@@H]1O
Right side:
- N(6),N(6)-dimethyl-L-lysyl(9)-[histone H3]: GENERIC:15541; reactive part N(6),N(6)-dimethyl-L-lysine residue (CHEBI:61976, position 9)
- S-adenosyl-L-homocysteine [S-adenosyl-L-homocysteine zwitterion]: CHEBI:57856; formula C14H20N6O5S, charge 0; SMILES Nc1ncnc2c1ncn2[C@@H]1O[C@H](CSCC[C@H]([NH3+])C(=O)[O-])[C@@H](O)[C@H]1O
- H(+) [hydron]: CHEBI:15378; formula H, charge 1; SMILES [H+]
Reaction SMILES (left to right): *N[C@@H](CCCC[NH2+]C)C(*)=O.C[S+](CC[C@H]([NH3+])C(=O)[O-])C[C@H]1O[C@@H](N2C=NC3=C2N=CN=C3N)[C@H](O)[C@@H]1O>>*N[C@@H](CCCC[NH+](C)C)C(*)=O.NC1=NC=NC2=C1N=CN2[C@@H]1O[C@H](CSCC[C@H]([NH3+])C(=O)[O-])[C@@H](O)[C@H]1O.[H+]
Status: approved, chemically balanced.
Cross-references: MetaCyc RXN-20605
Comment: RHEA:60284 part of RHEA:60276 RHEA:60284 part of RHEA:64444
Specific form of: N(6)-methyl-L-lysyl-[histone] + S-adenosyl-L-methionine = N(6),N(6)-dimethyl-L-lysyl-[histone] + S-adenosyl-L-homocysteine + H(+) (RHEA:21696)

Enzymes curated in Swiss-Prot (27 proteins, 13 organisms):
- Arabidopsis thaliana (Mouse-ear cress): SUVH5, Histone-lysine N-methyltransferase, H3 lysine-9 specific SUVH5 (O82175; by similarity); SUVH4, Histone-lysine N-methyltransferase, H3 lysine-9 specific SUVH4 (Q8GZB6; curator inference; PMID:15457214, PMID:15598823); SUVH6, Histone-lysine N-methyltransferase, H3 lysine-9 specific SUVH6 (Q8VZ17; curator inference; PMID:15014946, PMID:16287862); SUVR4, Histone-lysine N-methyltransferase SUVR4 (Q8W595; experimental; PMID:21423664); SUVH8, Histone-lysine N-methyltransferase, H3 lysine-9 specific SUVH8 (Q9C5P0; by similarity); SUVH7, Histone-lysine N-methyltransferase, H3 lysine-9 specific SUVH7 (Q9C5P1; by similarity)
- Caenorhabditis elegans: set-25, Histone-lysine N-methyltransferase set-25 (G5EEU2; experimental; PMID:22939621); set-6, Histone-lysine N-methyltransferase set-6 (O17679; experimental; PMID:32103178); met-2, Histone-lysine N-methyltransferase met-2 (P34544; curator inference; PMID:22939621)
- Homo sapiens (Human): SUV39H1, Histone-lysine N-methyltransferase SUV39H1 (O43463; physiological direction left-to-right; experimental; PMID:10949293, PMID:18004385); EHMT2, Histone-lysine N-methyltransferase EHMT2 (Q96KQ7; physiological direction left-to-right; experimental; PMID:11316813, PMID:20084102); SUV39H2, Histone-lysine N-methyltransferase SUV39H2 (Q9H5I1; physiological direction left-to-right; experimental; PMID:10949293); EHMT1, Histone-lysine N-methyltransferase EHMT1 (Q9H9B1; experimental; PMID:12004135)
- Mus musculus (Mouse): Suv39h1, Histone-lysine N-methyltransferase SUV39H1 (O54864; physiological direction left-to-right; experimental; PMID:10949293, PMID:22939622); Ehmt1, Histone-lysine N-methyltransferase EHMT1 (Q5DW34; physiological direction left-to-right; experimental; PMID:15774718, PMID:24196706); Suv39h2, Histone-lysine N-methyltransferase SUV39H2 (Q9EQQ0; physiological direction left-to-right; experimental; PMID:11094092, PMID:22939622); Ehmt2, Histone-lysine N-methyltransferase EHMT2 (Q9Z148; physiological direction left-to-right; experimental; PMID:11316813, PMID:15774718)
- Schizosaccharomyces pombe (strain 972 / ATCC 24843) (Fission yeast): clr4, Histone-lysine N-methyltransferase, H3 lysine-9 specific (O60016; experimental; PMID:11283354, PMID:30051891)
- Bos taurus (Bovine): SUV39H1, Histone-lysine N-methyltransferase SUV39H1 (Q2NL30; physiological direction left-to-right; by similarity); SUV39H2, Histone-lysine N-methyltransferase SUV39H2 (Q32PH7; physiological direction left-to-right; by similarity)
- Cryptococcus neoformans (strain H99 / ATCC 208821 / CBS 10515 / FGSC 9487) (Cryptococcus neoformans var. grubii serotype A): CLR4, Histone-lysine N-methyltransferase, H3 lysine-9 specific (J9VWH9; curator inference; PMID:25533783)
- Danio rerio (Zebrafish) (Brachydanio rerio): suv39h1a, Histone-lysine N-methyltransferase SUV39H1-A (Q6DGD3; physiological direction left-to-right; curator inference; PMID:16980612)
- Gallus gallus (Chicken): SUV39H2, Histone-lysine N-methyltransferase SUV39H2 (Q5F3W5; physiological direction left-to-right; by similarity)
- Macaca fascicularis (Crab-eating macaque) (Cynomolgus monkey): SUV39H2, Histone-lysine N-methyltransferase SUV39H2 (Q4R3E0; physiological direction left-to-right; by similarity)
- Pongo abelii (Sumatran orangutan) (Pongo pygmaeus abelii): SUV39H1, Histone-lysine N-methyltransferase SUV39H1 (Q5RB81; physiological direction left-to-right; by similarity)
- Xenopus laevis (African clawed frog): suv39h1, Histone-lysine N-methyltransferase SUV39H1 (Q6NRE8; physiological direction left-to-right; by similarity)
- Xenopus tropicalis (Western clawed frog) (Silurana tropicalis): suv39h2, Histone-lysine N-methyltransferase SUV39H2 (Q28CQ7; physiological direction left-to-right; by similarity)

Literature: PMID:11094092, PMID:11867540, PMID:20084102, PMID:11959841, PMID:12130538, PMID:14633678, PMID:15775980
